Pbrm1 (MGI:MGI:1923998)
Organism: Mus musculus
Type: Gene Ontology causal activity model

Annotated activities:
- Pbrm1 has chromatin binding; input Rarb [direct assay: PMID 15601824]
- Pbrm1 has chromatin binding; input Crabp2 [direct assay: PMID 15601824]
- Pbrm1 acts causally upstream of or within heart development (results in development of interventricular septum) [mutant phenotype: PMID 15601824]
- Pbrm1 acts causally upstream of or within placenta development (results in development of extraembryonic component) [mutant phenotype: PMID 15601824]
- Pbrm1 acts causally upstream of or within heart development (results in development of left ventricle cardiac muscle) [mutant phenotype: PMID 15601824]
- Pbrm1 acts causally upstream of or within blastocyst formation [mutant phenotype: PMID 27869233]
- Pbrm1 acts causally upstream of or within heart development (results in development of right ventricle cardiac muscle) [mutant phenotype: PMID 15601824]
Other statements:
- Pbrm1 (located in kinetochore) [direct assay: PMID 14519686]
- Pbrm1 (located in nucleus) [curator inference: PMID 15601824]
- Pbrm1 (part of SWI/SNF superfamily-type complex (part of head)) [direct assay: PMID 24335282]
- Pbrm1 (part of SWI/SNF superfamily-type complex (part of heart)) [direct assay: PMID 24335282]
- Pbrm1 (part of SWI/SNF superfamily-type complex (part of trunk)) [direct assay: PMID 24335282]
- Pbrm1 (part of SWI/SNF superfamily-type complex) [sequence orthology: PMID 12368262]